Metabolic pathway (modified from ref.) displaying differentially expressed genes involved in phenylalanine, tryptamine and tyrosine metabolism
Transcriptome analysis of Brachypodium during fungal pathogen infection reveals both shared and distinct defense responses with wheat. Jonathan J. Powell, et al. Sci Rep. 2017;7:17212. PMC5722949, Figure 3

Metabolic pathway (modified from ref.) displaying differentially expressed genes involved in phenylalanine, tryptamine and tyrosine metabolism. Green arrows denote up-regulated genes.
